A KEGG ortholog group

Pathways:
- Calcium signaling pathway (map04020)

Functional classification:
- KEGG Orthology (KO) > Brite Hierarchies > Protein families: signaling and cellular processes > Transporters
- Transporters > Other transporters > Pores ion channels

The ortholog described above: myoregulin
KEGG ortholog K22643
Symbol: MRLN

Genes in model organisms:
- Homo sapiens (human): MRLN
- Mus musculus (house mouse): Mrln
- Rattus norvegicus (rat): Mrln

Cross-references:
- TC: 1.A.50.3

References:
- Anderson DM et al. A micropeptide encoded by a putative long noncoding RNA regulates muscle performance. Cell 160:595-606 (2015) doi:10.1016/j.cell.2015.01.009
